6-hydroxy-7,10-diketo-3-O-methyl-pre-bikaverin (cpd34157) in ModelSEED biochemistry

formula C19H11O8, charge -1, mass 367.291; SMILES COc1cc(C)c2c(=O)c3c(O)c4c(c(O)c3oc2c1)C(=O)C(=O)[CH-]C4=O; InChIKey VALHNEANTCLEAX-UHFFFAOYSA-N

Synonyms: norbikaverin

MetaCyc CPD-18212

Formed in:
- S-Adenosyl-L-methionine + 6-hydroxy-7,10-diketo-pre-bikaverin <=> S-Adenosyl-homocysteine + 6-hydroxy-7,10-diketo-3-O-methyl-pre-bikaverin (rxn41488)
Consumed in:
- S-Adenosyl-L-methionine + 6-hydroxy-7,10-diketo-3-O-methyl-pre-bikaverin <=> S-Adenosyl-homocysteine + Bikaverin (rxn47302)